C330027C09Rik: innate immunity interactions
Curated in InnateDB. Organism: Mus musculus.

- Eed interacts with C330027C09Rik (physical association). coimmunoprecipitation, stem cell, embryo, PMID 24457600; affinity chromatography technology, PMID 24457600